lactucopicrin
Type: natural product

Targets:
- TAS2R43 [TAS2R43] (agonist; pEC50 6.3; human; PMID 36601079)
- TAS2R46 [TAS2R46] (agonist; pEC50 6.5; human; PMID 36601079)